Research Progress on Hypoglycemic Effects and Molecular Mechanisms of Flavonoids: A Review
Research Progress on Hypoglycemic Effects and Molecular Mechanisms of Flavonoids: A Review. Mengyi Liu, et al. Antioxidants (Basel). 2025 Apr;14(4). PMC12024137, F3

The mechanism of flavonoid regulation of insulin-mediated glucose metabolism via the IRS/PI3K/AKT signaling pathway and insulin-independent glucose uptake via the AMPK pathway, together with ROS/c-Jun N-terminal kinase (JNK) pathway

Candidate Homo sapiens genes, from OCR of the figure and alias matching: IRS2, IRS1, TNF, PDX1, FOXO1
